Causal activity model. Organism: Homo sapiens.

1. DNA-binding transcription factor activity, enabled by CRAMP1 [direct assay: PMID 40516528, PMID 40516529]
   input: H1-4 [PMID 40516528, PMID 40516529]
   occurs in: histone locus body [PMID 40516528, PMID 40516529]
   part of: positive regulation of DNA-templated transcription [PMID 40516528, PMID 40516529]
   indirectly positively regulates (+) step 2 (H1-4 structural constituent of chromatin) [direct assay: PMID 40516528, PMID 40516529]

2. structural constituent of chromatin, enabled by H1-4 [direct assay: PMID 40240600]
   occurs in: heterochromatin [PMID 40240600]
   part of: chromosome condensation [PMID 40240600]
   indirectly positively regulates (+) step 3 (EZH2 histone H3K27 trimethyltransferase activity) [direct assay: PMID 40516528]

3. histone H3K27 trimethyltransferase activity, enabled by EZH2 [direct assay: PMID 26581166]
   occurs in: heterochromatin [PMID 15231737]
   part of: negative regulation of DNA-templated transcription (part of heterochromatin formation) [PMID 26581166]

Gene products: CRAMP1, EZH2, H1-4

Model: Transcription factor CRAMP1 specifically mediates expression of histone H1 genes, enabling Polycomb repression (Human).